Enzyme: hydrogenase (NAD+, ferredoxin)
EC 1.12.1.4
Class: Oxidoreductases > Acting on hydrogen as donor > With NAD+ or NADP+ as acceptor
Systematic name: hydrogen:NAD+, ferredoxin oxidoreductase
Also called: bifurcating [FeFe] hydrogenase

Reaction
- 2 H2 + NAD+ + 2 oxidized ferredoxin = 5 H+ + NADH + 2 reduced ferredoxin

Reactions in KEGG
- 2 Hydrogen + NAD+ + 2 Oxidized ferredoxin <=> 5 H+ + NADH + 2 Reduced ferredoxin (R09508)

Substrates
- H2; NAD+; oxidized ferredoxin

Products
- H+; NADH; reduced ferredoxin

Comment
- The enzyme from Thermotoga maritima contains a [FeFe] cluster (H-cluster) and iron-sulfur clusters. It works in the direction evolving hydrogen as a means of eliminating excess reducing equivalents.

Orthologs
- iron-hydrogenase subunit gamma (hydC, K17999)
- iron-hydrogenase subunit beta (hydB, K17998)
- iron-hydrogenase subunit alpha (hydA, K17997)

History
- EC 1.12.1.4 created 2011

References
- Verhagen MF et al. The hyperthermophilic bacterium, Thermotoga maritima, contains an unusually complex iron-hydrogenase: amino acid sequence analyses versus biochemical characterization. Biochim Biophys Acta 1412:212-29 (1999) PMID:10482784
- Schut GJ and Adams MW. The iron-hydrogenase of Thermotoga maritima utilizes ferredoxin and NADH synergistically: a new perspective on anaerobic hydrogen production. J Bacteriol 191:4451-7 (2009) PMID:19411328
